One subsystem of sintGEM, a genome-scale metabolic model of Sungouiella intermedia: 14 reactions and 13 genes.

reaction | equation | compartment | EC | gene rule | PMID
alpha-glucosidase | H2O + maltose → 2 D-glucose | cytoplasm | 3.2.1.10, 3.2.1.20 | YOL157C or Seq_5493 or YOL157C | -
hexokinase (D-glucose:ATP) | ATP + D-glucose → ADP + D-glucose 6-phosphate + H+ | cytoplasm | 2.7.1.1, 2.7.1.2 | YLR446W or YDR516C or YGL253W | 6394965
phosphoglucomutase | D-glucose 6-phosphate ⇌ D-glucose 1-phosphate | cytoplasm | 5.4.2.2 | YKL127W | 18042468, 8119301
UDPglucose--hexose-1-phosphate uridylyltransferase | alpha-D-galactose 1-phosphate + UDP-D-glucose ⇌ D-glucose 1-phosphate + UDP-D-galactose | cytoplasm | 2.7.7.12 | YBR018C | -
UTP-glucose-1-phosphate uridylyltransferase | D-glucose 1-phosphate + H+ + UTP ⇌ diphosphate + UDP-D-glucose | cytoplasm | 2.7.7.9 | YKL035W | 7588797
UDPglucose 4-epimerase | UDP-D-glucose ⇌ UDP-D-galactose | cytoplasm | 5.1.3.2, 5.1.3.3 | YBR019C or YBR019C | -
galactose-1-phosphate uridylyltransferase | alpha-D-galactose 1-phosphate + H+ + UTP ⇌ diphosphate + UDP-D-galactose | cytoplasm | 2.7.7.12 | YBR018C | -
galactokinase | ATP + D-galactose → ADP + alpha-D-galactose 1-phosphate + H+ | cytoplasm | 2.7.1.6 | YBR020W or YBR020W | -
hexokinase (D-fructose:ATP) | ATP + D-fructose → ADP + D-fructose 6-phosphate + H+ | cytoplasm | 2.7.1.1 | YLR446W or YGL253W | -
phosphofructokinase | ATP + D-fructose 6-phosphate → ADP + D-fructose 1,6-bisphosphate + H+ | cytoplasm | 2.7.1.11 | YGR240C or YGR240C | 3007939
hexokinase (D-mannose:ATP) | ATP + D-mannose → ADP + D-mannose 6-phosphate + H+ | cytoplasm | 2.7.1.1 | YLR446W or YGL253W | -
phosphofructokinase (s7p) | ATP + sedoheptulose 7-phosphate → ADP + H+ + sedoheptulose 1,7-bisphosphate | cytoplasm | 2.7.1.11 | YGR240C or YGR240C | -
phosphopentomutase | alpha-D-ribose 1-phosphate(2-) ⇌ ribose-5-phosphate | cytoplasm | 5.4.2.2, 5.4.2.7 | YKL127W or YMR278W | -
sucrose hydrolyzing enxyme | H2O + sucrose → D-fructose + D-glucose | extracellular | 3.2.1.26 | YIL162W | -

Genes: YOL157C, Seq_5493, YBR020W, YBR018C, YLR446W, YGL253W, YDR516C, YGR240C, YKL127W, YMR278W, YIL162W, YBR019C, YKL035W

Subsystem: Galactose metabolism